Gtf3c1 (MGI:MGI:107887)
Organism: Mus musculus
Type: Gene Ontology causal activity model

Other statements:
- Gtf3c1 (part of ribonucleoprotein complex) [direct assay: PMID 19299493]